unm_tu46 (ZFIN:ZDB-GENE-070117-607)
GO-CAM causal activity model. Organism: Danio rerio.

Annotated activities:
- ZDB-GENE-070117-607 acts causally upstream of or within developmental pigmentation [PMID 9007256]